Increased P2X4R expression after nerve injury via the actions of fibronectin in activated microglia
A state-of-the-art perspective on microgliopathic pain. Kazuhide Inoue. Open Biol. 2018 Nov;8(11):180154. PMC6282071, F3

Increased P2X4R expression after nerve injury via the actions of fibronectin in activated microglia. Fibronectin increases after nerve injury and binds to α5β1 integrin on microglial cells, resulting in the activation of phosphatidylinositol 3-kinase (PI3 K)-Akt and mitogen-activated protein kinase (MAPK) kinase-extracellular signal-regulated kinase (MEK-ERK) signalling cascades through the action of the tyrosine kinase Lyn. Signalling through the PI3 K-Akt pathway induces the degradation of p53 via MDM2 and enhances P2X4R gene expression. Activated MEK-ERK signalling enhances eukaryotic translation initiation factor 4E (eIF4E) phosphorylation via activated MAPK-interacting protein kinase-1 (MNK1), which may lead to the enhancement of P2X4R translation. Thus, fibronectin enhances the expression of functional P2X4Rs (centre of this figure). The subcellular localization of P2X4R is restricted to lysosomes and is translocated into the cell membrane by stimulation. Fibronectin increases the release of CCL2 from activated microglia, and CCL2 stimulates the CC-chemokine receptor CCR2, resulting in the stimulation of P2X4R trafficking to the cell surface from lysosomes of microglia (upper side of the figure). Interferon 8 (IRF8) expression is markedly enhanced in microglia after PNI. IRF8 binds directly to the promoter loci of IRF5 and activates IRF5 transcription, increasing IRF5. Fibronectin stimulates IRF5 translocation from the cytosol to the nucleus. IRF5 induces de novo expression of P2X4R by binding directly to the promoter region of the p2rx4 gene.

Possible Homo sapiens genes, matched automatically to the figure's text: CCL2, CR2, LYN, EIF4E, IRF5, MDM2, IRF8, CCR2
